(2S,3S)-3-hydroxy-2-methylbutanoyl-CoA hydro-liase
KEGG reaction R04204

## Equation
(2S,3S)-3-Hydroxy-2-methylbutanoyl-CoA <=> 2-Methylbut-2-enoyl-CoA + H2O

## Compounds
  H2O (C00001, H2O)
  2-Methylbut-2-enoyl-CoA (C03345, C26H42N7O17P3S)
  (2S,3S)-3-Hydroxy-2-methylbutanoyl-CoA (C04405, C26H44N7O18P3S)

## Substrate-product pairs
  2-Methylbut-2-enoyl-CoA / (2S,3S)-3-Hydroxy-2-methylbutanoyl-CoA (RC01098)

## Pathways
  Valine, leucine and isoleucine degradation (map00280)
  Metabolic pathways (map01100)
  Biosynthesis of secondary metabolites (map01110)

## Enzymes
  enoyl-CoA hydratase (EC 4.2.1.17)

## Orthologs
  enoyl-CoA hydratase (paaF, echA, K01692): Arabidopsis ECHIA; E. coli paaF
  3-hydroxyacyl-CoA dehydrogenase / enoyl-CoA hydratase / 3-hydroxybutyryl-CoA epimerase (fadJ, K01782): E. coli fadJ
  3-hydroxyacyl-CoA dehydrogenase / enoyl-CoA hydratase / 3-hydroxybutyryl-CoA epimerase / enoyl-CoA isomerase (fadB, K01825): E. coli fadB
  enoyl-CoA hydratase (ECHS1, K07511): human ECHS1
  enoyl-CoA hydratase / 3-hydroxyacyl-CoA dehydrogenase / 3,2-trans-enoyl-CoA isomerase (EHHADH, K07514): human EHHADH
  enoyl-CoA hydratase / long-chain 3-hydroxyacyl-CoA dehydrogenase (HADHA, K07515): human HADHA

## Cross-references
  RHEA: 31122
